parthenolide
Mus musculus, Comparative Toxicogenomics Database, MeSH C002669

Parthenolide results in increased expression of mRNA:
- Cxcl1 (PMID 17320037)

Interactions in context:
- parthenolide inhibits the reaction [[Air Pollutants results in increased abundance of Particulate Matter] which results in increased expression of ATG7 protein] (PMID 37858773)
- parthenolide inhibits the reaction [Cyclosporine results in increased expression of CCL2 mRNA] (PMID 23958496)
- parthenolide inhibits the reaction [Tacrolimus results in increased expression of CCL2 mRNA] (PMID 23958496)
- parthenolide inhibits the reaction [Cyclosporine results in increased expression of CCL5 mRNA] (PMID 23958496)
- parthenolide inhibits the reaction [Tacrolimus results in increased expression of CCL5 mRNA] (PMID 23958496)
- parthenolide inhibits the reaction [Tetrachlorodibenzodioxin results in increased expression of CXCL1 mRNA] (PMID 17320037)
- parthenolide inhibits the reaction [lipopolysaccharide, Escherichia coli O111 B4 results in increased expression of CXCL2 mRNA] (PMID 21507677)
- parthenolide inhibits the reaction [lipopolysaccharide, Escherichia coli O111 B4 results in increased secretion of CXCL2 protein] (PMID 21507677)
- [Selenium deficiency co-treated with parthenolide co-treated with Lipopolysaccharides] results in increased expression of HPGDS mRNA (PMID 21669866)
- [Selenium deficiency co-treated with parthenolide co-treated with Lipopolysaccharides] results in increased expression of HPGDS protein (PMID 21669866)
- parthenolide inhibits the reaction [Cyclosporine results in increased expression of IL6 mRNA] (PMID 23958496)
- parthenolide inhibits the reaction [Tacrolimus results in increased expression of IL6 mRNA] (PMID 23958496)
- parthenolide inhibits the reaction [[Air Pollutants results in increased abundance of Particulate Matter] which results in increased expression of MAP1LC3B protein] (PMID 37858773)
- parthenolide inhibits the reaction [bisphenol A results in increased expression of NFKBIA mRNA] (PMID 38701888)
- [Selenium deficiency co-treated with parthenolide co-treated with Lipopolysaccharides] results in decreased expression of PTGES mRNA (PMID 21669866)
- [Selenium deficiency co-treated with parthenolide co-treated with Lipopolysaccharides] results in decreased expression of PTGES protein (PMID 21669866)
- parthenolide inhibits the reaction [JP8 aviation fuel results in increased expression of PTGS2 mRNA] (PMID 19095747)
- parthenolide inhibits the reaction [[Air Pollutants results in increased abundance of Particulate Matter] which results in increased expression of RELA mRNA] (PMID 37858773)
- parthenolide inhibits the reaction [JP8 aviation fuel results in increased activity of RELA protein] (PMID 19095747)
- [Selenium deficiency co-treated with parthenolide co-treated with Lipopolysaccharides] results in decreased expression of TBXAS1 mRNA (PMID 21669866)
- [Selenium deficiency co-treated with parthenolide co-treated with Lipopolysaccharides] results in decreased expression of TBXAS1 protein (PMID 21669866)
- parthenolide inhibits the reaction [bisphenol A results in increased expression of TNF mRNA] (PMID 38701888)
- parthenolide inhibits the reaction [bisphenol A results in increased expression of VCAM1 mRNA] (PMID 38701888)

Effects on cell and tissue processes:
- parthenolide inhibits the reaction [INS protein results in increased establishment of protein localization to plasma membrane], in 3T3-L1 Cells (PMID 30591588)
- parthenolide inhibits the reaction [[INS protein results in increased establishment of protein localization to plasma membrane] which affects the localization of SLC2A4 protein], in 3T3-L1 Cells (PMID 30591588)
- parthenolide inhibits the reaction [[Air Pollutants results in increased abundance of Particulate Matter] which results in increased negative regulation of cell population proliferation], in Spermatogonia (PMID 37858773)
- parthenolide inhibits the reaction [Vitamin A results in increased positive regulation of retinoic acid receptor signaling pathway], in Embryo, Mammalian, Fibroblasts, Cell Line (PMID 26820057)
